Schematic diagram demonstrating the effects of cytokines on signaling pathways mediating initial Ca2+-dependent contraction in colonic smooth muscle cells
Hypercontractility of Intestinal Longitudinal Smooth Muscle Induced by Cytokines Is Mediated by the Nuclear Factor-κB/AMP-Activated Kinase/Myosin Light Chain Kinase Pathway. Ancy D. Nalli, et al. J Pharmacol Exp Ther. 2014 Jul;350(1):89-98. PMC4056271, F10

Schematic diagram demonstrating the effects of cytokines on signaling pathways mediating initial Ca2+-dependent contraction in colonic smooth muscle cells. Initial contraction in response to ACh is mediated by Ca2+ influx and Ca2+/calmodulin-dependent activation of MLCK and MLC20 phosphorylation. Activation of AMPK via CaMKK provides a negative feedback regulation of MLCK activity. IL-1β or TNF-α stimulates NF-κB pathway involving phosphorylation of IκBα by IκB kinase (IKK) 2 leading to degradation of IκBα and nuclear translocation of p65/p50 proteins. Degradation of IκBα releases the catalytic subunit of PKA. Phosphorylation of AMPK at Ser485 by PKA causes decrease in phosphorylation at Thr172 by CaMKK and suppression of its activity in response to ACh. Inhibition of AMPK activity augments MLCK activity, MLC20 phosphorylation and muscle contraction in response to ACh.

Automatic matches of the figure's words to Homo sapiens gene names (unchecked): NFKBIA, IKBKB, PRKAR2B, PRKAG1, PRKAB2, KRIT1, CAMKK2, PRKAB1, PRKACG, PRKAR1A, PRKACB, CA2, PRKAA1, PRKAG3, PRKAG2, PRKAA2, PRKACA, FGFR3, PRKAR2A, PRKAR1B
